# Hhipl2
Organism: Mus musculus
Protein name: HHIP-like protein 2

Receptors in cell-cell communication lists:
Cachd1 (VWFA and cache domain-containing protein 1): listed by Cain 2020, OmniPath ligrecextra, Skelly 2018